Possible Homo sapiens genes, matched automatically to the figure's text: CTNNB1, USP4, NLK, HDAC2, TCF4, TRAF2, SMAD4

Caption: Vital signaling pathways and important substrates for downstream regulation of USP4. In Wnt/β-catenin signaling pathway, USP4 can stabilize β-catenin by deubiquitinating its K48-ubiquitin and inactivate Dvl and TCF4 by deubiquitinating their K63-ubiquitin. In TGF-β signaling pathway, USP4 can stabilize TβRI by deubiquitinating its K48-ubiquitin and deubiquitinate SMAD4 mono-ubiquitination. USP4 can inactivate TAK1, TRAF2 and TRAF6 and stabilize HDAC2 to inhibit NF-κB signaling pathway. Also, USP4 can stabilize TRAF6 to activate NF-κB signaling pathway. In p53-related signaling pathway, USP4 can stabilize ARF-BP1 and HDAC2 by deubiquitinating its K48-ubiquitin to promote the ubiquitination and degradation of p53
Paper: USP4 function and multifaceted roles in cancer: a possible and potential therapeutic target. Yizhi Wang, et al. Cancer Cell Int. 2020;20:298. PMC7350758, F1
Pathway figure: Vital signaling pathways and important substrates for downstream regulation of USP4
